A compound

## Properties
* Formula: C51H89N2O27R

## Pathways
* Glycosphingolipid biosynthesis - lacto and neolacto series (map00601)
* Metabolic pathways (map01100)

## Networks
* Blood group carbohydrate antigen biosynthesis (nt06035)

This compound is Fuc-Lc4Cer.
KEGG compound C22470
Also called: III4-a-Fuc-Lc4Cer; Lea glycolipid; Fuc-alpha1->4(Gal-beta1->3)GlcNAc-beta1->3Gal-beta1->4Glc-beta1->1'Cer; Fuc-alpha1->4(Gal-beta1->3)GlcNAc-beta1->3LacCer

## Comment
* Same as: G00046

## Cross-references
* PubChem: 497619829
